Relations of Homo sapiens OCLNP1 in Comparative Toxicogenomics Database, through Pathway Commons

OCLNP1 is affected by sunitinib [PMID 31533062].